Reaction: dehydrosecodine cyclase (tabersonine-forming)
KEGG reaction R13346

## Equation
Dehydrosecodine <=> Tabersonine

## Compounds
Tabersonine (C09244, C21H24N2O2)
Dehydrosecodine (C22960, C21H24N2O2)

## Pathways
Indole alkaloid biosynthesis (map00901)
Metabolic pathways (map01100)
Biosynthesis of secondary metabolites (map01110)

## Modules
Vinblastine biosynthesis, geissoschizine => vinblastine (M00965)

## Enzymes
tabersonine synthase (EC 5.5.1.38)

## Orthologs
tabersonine synthase (TS, K27795)
